Virtual Cell model, repository virtualcell/vcdb: Mohan chemotaxis 2017

cloned from 'PLC_PKC_model_with_CorrectedParameters' owned by user kmohan
cloned from 'PLC_PKC_model_version8_corrected_changing_cStar_koffNew_2' owned by user kmohan1
cloned from 'PLC_PKC_model_version8_corrected_changing_cStar_koffNew' owned by user kmohan2
cloned from 'PLC_PKC_model_KM_New2' owned by user kmohan2

Compartments: Extracellular; Nucleus; Cytosol; plasma_membrane; Nuclear_Membrane

Species
- PDGF_gradient_extracellular [Extracellular]: initial ((1.0 + (0.016666666666666666 * x)) * (t > 1200.0))
- PDGF_uniform_extracellular [Extracellular]: initial (t > 1200.0)
- R_factor_plasmaMembrane [plasma_membrane]: initial 1
- RplasmaMembrane [plasma_membrane]: initial 130
- C1_plasmaMembrane [plasma_membrane]: initial 0
- C2_plasmaMembrane [plasma_membrane]: initial 0
- E_inactive_PLC [Cytosol]: initial 0.03
- e_active_PLC [plasma_membrane]: initial 0
- pT_PIP2 [plasma_membrane]: initial 5000
- d_DAG [plasma_membrane]: initial 0
- C_PKC_inactive [Cytosol]: initial 0.3
- c_DAG_PKC [plasma_membrane]: initial 0
- cStar [plasma_membrane]: initial 0
- M_cytosolic_MARCKS [Cytosol]: initial 1
- m [plasma_membrane]: initial 3727
- Mp [Cytosol]: initial 0

Reactions
1. Rsynthesis: (nothing) => RplasmaMembrane [plasma_membrane]
   modifier: R_factor_plasmaMembrane [plasma_membrane] (raises the rate)
   rate = (kt * R0 * R_factor_plasmaMembrane)
   in plasma_membrane
2. R_Turnover: RplasmaMembrane [plasma_membrane] => (nothing)
   rate = (kt * RplasmaMembrane)
   in plasma_membrane
3. PDGF_binding: RplasmaMembrane [plasma_membrane] <=> C1_plasmaMembrane [plasma_membrane]
   modifiers: PDGF_gradient_extracellular [Extracellular] (raises the rate), PDGF_uniform_extracellular [Extracellular] (raises the rate)
   rate = (((kr / KD) * ((Lmid * PDGF_gradient_extracellular) + (Luni * PDGF_uniform_extracellular)) * RplasmaMembrane) - (kr * C1_plasmaMembrane))
   in plasma_membrane
4. C1_turnover: C1_plasmaMembrane [plasma_membrane] => (nothing)
   rate = (kt * C1_plasmaMembrane)
   in plasma_membrane
5. C1_dimerization: 2 C1_plasmaMembrane [plasma_membrane] <=> C2_plasmaMembrane [plasma_membrane]
   rate = ((kxR0 * (C1_plasmaMembrane ^ 2.0)) / R0)
   in plasma_membrane
6. C2_uncoupling: C2_plasmaMembrane [plasma_membrane] <=> C1_plasmaMembrane [plasma_membrane] + RplasmaMembrane [plasma_membrane]
   rate = (kminusx * C2_plasmaMembrane)
   in plasma_membrane
7. C2_Internalization: C2_plasmaMembrane [plasma_membrane] => (nothing)
   rate = (ke * C2_plasmaMembrane)
   in plasma_membrane
8. PLC_receptor_binding V_PLC: E_inactive_PLC [Cytosol] <=> e_active_PLC [plasma_membrane]
   modifier: C2_plasmaMembrane [plasma_membrane] (raises the rate)
   rate = ((kone * C2_plasmaMembrane * E_inactive_PLC) - (koffe * e_active_PLC))
   in plasma_membrane
9. PIP2_Synthesis: (nothing) => pT_PIP2 [plasma_membrane]
   modifier: C2_plasmaMembrane [plasma_membrane]
   rate = (Vsynth0 * (1.0 + (alpha * C2_plasmaMembrane)))
   in plasma_membrane
10. PLC catalyzed PIP2 hydrolysis: pT_PIP2 [plasma_membrane] <=> d_DAG [plasma_membrane]
   modifiers: e_active_PLC [plasma_membrane] (raises the rate), m [plasma_membrane] (lowers the rate)
   rate = (k_hyd_PLC * e_active_PLC * ((K_pip2 * pT_PIP2) - (3.0 * K_pip2 * m) - 1.0 + sqrt(((((K_pip2 * pT_PIP2) - (3.0 * K_pip2 * m) - 1.0) ^ 2.0) + (4.0 * K_pip2 * pT_PIP2)))) / (2.0 * K_pip2))
   with unitFactor = (1.0 / 6.02214179E11) pA.s.mol.molecules-1.C-1
   in plasma_membrane
11. PIP2_hydrolysis: pT_PIP2 [plasma_membrane] => (nothing)
   modifier: m [plasma_membrane] (lowers the rate)
   rate = (k_hyd0 * ((K_pip2 * pT_PIP2) - (3.0 * K_pip2 * m) - 1.0 + sqrt(((((K_pip2 * pT_PIP2) - (3.0 * K_pip2 * m) - 1.0) ^ 2.0) + (4.0 * K_pip2 * pT_PIP2)))) / (2.0 * K_pip2))
   in plasma_membrane
12. DAG_consumption: d_DAG [plasma_membrane] => (nothing)
   rate = (k_DAGK * d_DAG)
   in plasma_membrane
13. MARCKS phosphorylation by PKC: m [plasma_membrane] <=> Mp [Cytosol]
   modifier: cStar [plasma_membrane] (raises the rate)
   rate = (kpm * cStar * m)
   in plasma_membrane
14. MARCKS dephosphorylation: Mp [Cytosol] <=> M_cytosolic_MARCKS [Cytosol]
   rate = (kdpM * Mp)
   in Cytosol
15. V_MARCKS: M_cytosolic_MARCKS [Cytosol] <=> m [plasma_membrane]
   modifier: pT_PIP2 [plasma_membrane] (raises the rate)
   rate = ((kon_m * M_cytosolic_MARCKS) - (koff_m * m / ((1.0 + (K_pip2 * ((K_pip2 * pT_PIP2) - (3.0 * K_pip2 * m) - 1.0 + sqrt(((((K_pip2 * pT_PIP2) - (3.0 * K_pip2 * m) - 1.0) ^ 2.0) + (4.0 * K_pip2 * pT_PIP2)))) / (2.0 * K_pip2))) ^ 3.0)))
   in plasma_membrane
16. V_PKC: d_DAG [plasma_membrane] + C_PKC_inactive [Cytosol] <=> cStar [plasma_membrane]
   rate = ((konc * d_DAG * C_PKC_inactive) - (koffc1 * cStar))
   with koffc1 = 0.1 s-1
   in plasma_membrane
17. V_dpc: cStar [plasma_membrane] <=> c_DAG_PKC [plasma_membrane]
   rate = (kdpc * cStar)
   in plasma_membrane
18. Vpc1: c_DAG_PKC [plasma_membrane] <=> cStar [plasma_membrane]
   rate = (kpc1 * c_DAG_PKC)
   with kpc1 = 1 s-1
   in plasma_membrane
19. V_pc2: c_DAG_PKC [plasma_membrane] <=> cStar [plasma_membrane]
   rate = (kpc2 * c_DAG_PKC * cStar)
   in plasma_membrane
20. V_offc: c_DAG_PKC [plasma_membrane] <=> C_PKC_inactive [Cytosol] + d_DAG [plasma_membrane]
   rate = (koffc * c_DAG_PKC)
   in plasma_membrane

Parameters
kt = 0.000333 s-1; R0 = 130 1; kr = 0.1 s-1; KD = 0.0015 uM; kxR0 = 0.005 s-1; kminusx = 0.00116667 s-1; ke = 0.0025 s-1; Lmid = 0.0001 1; Luni = 0.0001 1; kone = 10 s-1.uM-1; koffe = 0.1 s-1; kpm = 1 um2.s-1.molecules-1
konm = 0.217 molecules.um-2.s-1; Kpip2 = ((konm / koffm) * (h ^  - 1.0)) molecules.um-2.s-1; koffm = 10 molecules6.s-4.um-12; k_hyd0 = 0.005 s-1; h = 0.003 um; k_hyd_PLC = 0.005 s-1; Vsynth0 = 2.5 molecules.um-2.s-1; alpha = 0 um2.molecules-1; k_DAGK = 1 s-1; kdpM = 1 s-1; koffc = 0.1 s-1; konc = 1 s-1.uM-1
kdC = 1 s-1; kac1 = 1 s-1; K_pip2 = 0.00135; kon_m = 792 molecules.um-2.s-1.uM-1; koff_m = 1; kdpc = 1 s-1; kpc2 = 0 um2.s-1.molecules-1